NDUFS2 (Homo sapiens): relations recorded in Comparative Toxicogenomics Database
This database curates links between chemicals and genes. Its gene-to-gene pairs are inferred by rule, often only because both genes are linked to the same chemical, so the cited papers may not show a direct effect.

NDUFS2 is affected by 2,3,7,8-tetrachlorodibenzodioxine [PMID 21215274, 23152189]; Arsenic [PMID 21291286]; Arsenic Trioxide [PMID 22521957]; CGP 52608 [PMID 28238834]; Mercury [PMID 16823088]; Resveratrol [PMID 23557933]; atrazine [PMID 22378314]; benzo[a]pyrene [PMID 27901495]; bisphenol A [PMID 34186270, 37567409, 38021376]; cocaine [PMID 19393250]; copper(II) sulfate [PMID 19549813]; cyclosporin A [PMID 20106945]; doxorubicin [PMID 29803840]; ivermectin [PMID 32959892]; lead(0) [PMID 19921347]; lipopolysaccharide [PMID 31059760]; menadione [PMID 20044591]; niclosamide [PMID 22576131]; paracetamol [PMID 25704631, 29067470, 31059760, 33387578]; perfluorooctanoic acid [PMID 26879310]; rotenone [PMID 23186747, 24755484, 26276080]; sunitinib [PMID 31533062]; urethane [PMID 28818685]; valproic acid [PMID 23179753, 29154799]; zidovudine [PMID 16894629].
NDUFS2 is in a complex with RORA.